acetyl-CoA C-acetyltransferase
KEGG ortholog K00626
Symbol: ACAT, atoB
EC: 2.3.1.9

[Reactions catalysed]
- 2 Acetyl-CoA <=> CoA + Acetoacetyl-CoA (R00238)
- Acetyl-CoA + Butanoyl-CoA <=> CoA + 3-Oxohexanoyl-CoA (R01177)

[Pathways]
- Fatty acid degradation (map00071)
- Valine, leucine and isoleucine degradation (map00280)
- Lysine degradation (map00310)
- Benzoate degradation (map00362)
- Tryptophan metabolism (map00380)
- Pyruvate metabolism (map00620)
- Glyoxylate and dicarboxylate metabolism (map00630)
- Butanoate metabolism (map00650)
- Carbon fixation pathways in prokaryotes (map00720)
- Terpenoid backbone biosynthesis (map00900)
- Metabolic pathways (map01100)
- Biosynthesis of secondary metabolites (map01110)
- Microbial metabolism in diverse environments (map01120)
- Carbon metabolism (map01200)
- Fatty acid metabolism (map01212)
- Two-component system (map02020)
- Fat digestion and absorption (map04975)

[Modules]
- Ketone body biosynthesis, acetyl-CoA => acetoacetate/3-hydroxybutyrate/acetone (M00088)
- C5 isoprenoid biosynthesis, mevalonate pathway (M00095)
- Ethylmalonyl pathway (M00373)
- Dicarboxylate-hydroxybutyrate cycle (M00374)
- Hydroxypropionate-hydroxybutylate cycle (M00375)
- C5 isoprenoid biosynthesis, mevalonate pathway, archaea (M00849)
- Lysine degradation, bacteria, L-lysine => glutarate => succinate/acetyl-CoA (M00957)

[Diseases]
- Beta-ketothiolase deficiency (H01076)

[Functional classification]
- KEGG Orthology (KO) > Brite Hierarchies > Protein families: signaling and cellular processes > Exosome
- Enzymes > 2. Transferases > 2.3  Acyltransferases > 2.3.1  Transferring groups other than aminoacyl groups > 2.3.1.9  acetyl-CoA C-acetyltransferase
- Exosome > Exosomal proteins > Exosomal proteins of other body fluids (saliva and urine)

[Genes in model organisms]
- Homo sapiens (human): ACAT1, ACAT2
- Mus musculus (house mouse): Acat1, Acat2, Acat3
- Drosophila melanogaster (fruit fly): Acat1, Acat2
- Caenorhabditis elegans (nematode): T02G5.7, kat-1
- Saccharomyces cerevisiae (budding yeast): ERG10
- Arabidopsis thaliana (thale cress): AACT1, ACAT2
- Escherichia coli K-12 MG1655: atoB, yqeF
- Bacillus subtilis subsp. subtilis 168: yhfS, mmgA
- Rattus norvegicus (rat): Acat1, Acat2, Acat2l1
- Danio rerio (zebrafish): acat2, acat1
- Schizosaccharomyces pombe (fission yeast): erg10
- Oryza sativa japonica (Japanese rice): 4326136, 4346520
- Mycobacterium tuberculosis H37Rv: fadA2, Rv0859, Rv0914c, fadA3, fadA4, Rv1867, ltp3, fadA5, fadA6
- Pseudomonas aeruginosa PAO1: PA1736, atoB, PA2553, PA3589, PA3925, PA4785
- Synechocystis sp. PCC 6803: thl

[Cross-references]
- COG: COG0183
- GO: 0003985

[References]
- Haapalainen AM et al. Crystallographic and kinetic studies of human mitochondrial acetoacetyl-CoA thiolase: the importance of potassium and chloride ions for its structure and function. Biochemistry 46:4305-21 (2007) doi:10.1021/bi6026192
